Imam2011_RhodobacterSphaeroides_MetabolicNetwork (BioModels MODEL1106220000): Aminoacyl-tRNA biosynthesis
Organism: Cereibacter sphaeroides
23 reactions and 75 genes.

1. alanyl-tRNA synthetase
   ATP + L-Alanine + tRNA(Ala) -> AMP + Diphosphate + L-Alanyl-tRNA  (cytosol)
   Genes: RSP_0451 and (RSP_4325 or RSP_4330 or RSP_4339 or RSP_4349 or RSP_4354)

2. aspartyl-tRNA synthetase
   tRNA(Asp) + L-Aspartate + ATP -> L-Aspartyl-tRNA(Asp) + Diphosphate + AMP  (cytosol)
   Genes: RSP_0815 and (RSP_4316 or RSP_4317)

3. glycyl-tRNA synthetase
   ATP + Glycine + tRNA(Gly) -> AMP + Diphosphate + Glycyl-tRNA(Gly)  (cytosol)
   Genes: RSP_1856 and RSP_1858 and (RSP_4296 or RSP_4305 or RSP_4344)

4. threonyl-tRNA synthetase
   ATP + L-Threonine + tRNA(Thr) -> AMP + Diphosphate + L-Threonyl-tRNA(Thr)  (cytosol)
   Genes: RSP_0385 and (RSP_4318 or RSP_4335)

5. seryl-tRNA synthetase
   ATP + L-Serine + tRNA(Ser) -> AMP + Diphosphate + L-Seryl-tRNA(Ser)  (cytosol)
   Genes: RSP_1795 and (RSP_4302 or RSP_4306 or RSP_4308 or RSP_4318)

6. cysteinyl-tRNA synthetase
   ATP + L-Cysteine + tRNA(Cys) -> AMP + Diphosphate + L-Cysteinyl-tRNA(Cys)  (cytosol)
   Genes: RSP_2722 and RSP_4322

7. methionyl-tRNA synthetase
   ATP + L-Methionine + tRNA(Met) -> AMP + Diphosphate + L-Methionyl-tRNA  (cytosol)
   Genes: RSP_0425 and (RSP_4303 or RSP_4307 or RSP_4315 or RSP_4351 or RSP_4356)

8. methionyl-tRNA formyltransferase
   L-Methionyl-tRNA + 10-Formyltetrahydrofolate -> Tetrahydrofolate + N-Formylmethionyl-tRNA + H  (cytosol)
   Genes: RSP_0875

9. valyl-tRNA synthetase
   ATP + L-Valine + tRNA(Val) -> AMP + Diphosphate + L-Valyl-tRNA(Val)  (cytosol)
   Genes: RSP_1989 and (RSP_4309 or RSP_4328 or RSP_4337)

10. leucyl-tRNA synthetase
   ATP + L-Leucine + tRNA(Leu) -> AMP + Diphosphate + L-Leucyl-tRNA  (cytosol)
   Genes: RSP_0840 and (RSP_4301 or RSP_4321 or RSP_4332 or RSP_4338)

11. isoleucyl-tRNA synthetase
   ATP + L-Isoleucine + tRNA(Ile) -> AMP + Diphosphate + L-Isoleucyl-tRNA(Ile)  (cytosol)
   Genes: RSP_0568 and (RSP_4324 or RSP_4348 or RSP_4353)

12. lysyl-tRNA synthetase
   ATP + L-Lysine + tRNA(Lys) -> AMP + Diphosphate + L-Lysyl-tRNA  (cytosol)
   Genes: (RSP_0584 or RSP_0478) and RSP_4329

13. arginyl-tRNA synthetase
   ATP + L-Arginine + tRNA(Arg) -> AMP + Diphosphate + L-Arginyl-tRNA(Arg)  (cytosol)
   Genes: RSP_2943 and (RSP_4297 or RSP_4320 or RSP_4334)

14. prolyl-tRNA synthetase
   ATP + L-Proline + tRNA(Pro) -> AMP + Diphosphate + L-Prolyl-tRNA(Pro)  (cytosol)
   Genes: RSP_0778 and (RSP_4311 or RSP_4313 or RSP_4331)

15. histidyl-tRNA synthetase
   ATP + L-Histidine + tRNA(His) -> AMP + Diphosphate + L-Histidyl-tRNA(His)  (cytosol)
   Genes: RSP_3551 and RSP_4336

16. phenylalanyl-tRNA synthetase
   ATP + L-Phenylalanine + tRNA(Phe) -> AMP + Diphosphate + L-Phenylalanyl-tRNA(Phe)  (cytosol)
   Genes: RSP_1763 and RSP_1761 and RSP_4333)

17. tyrosyl-tRNA synthetase
   ATP + L-Tyrosine + tRNA(Tyr) -> AMP + Diphosphate + L-Tyrosyl-tRNA(Tyr)  (cytosol)
   Genes: RSP_4041

18. tryptophanyl-tRNA synthetase
   ATP + L-Tryptophan + tRNA(Trp) -> AMP + Diphosphate + L-Tryptophanyl-tRNA(Trp)  (cytosol)
   Genes: RSP_1808 and RSP_4298

19. L-Aspartate:tRNAAsp ligase (AMP-forming)
   ATP + L-Aspartate + tRNA(Asn) -> AMP + Diphosphate + L-Aspartyl-tRNA(Asn)  (cytosol)
   Genes: RSP_4299 and ?

20. aspartyl/glutamyl-tRNA amidotransferase
   L-Aspartyl-tRNA(Asn) + L-Glutamine + ATP + H2O -> L-Asparaginyl-tRNA(Asn) + L-Glutamate + Orthophosphate + ADP  (cytosol)
   Genes: (RSP_2270 and RSP_1986 and RSP_6043) or (RSP_1493 and RSP_1986 and RSP_6043) or (RSP_3369 and RSP_1986 and RSP_6043)

21. glutamyl-tRNA synthetase
   tRNA(Glu) + L-Glutamate + ATP -> L-Glutamyl-tRNA(Glu) + Diphosphate + AMP  (cytosol)
   Genes: (RSP_0797 or RSP_1995) and (RSP_4312 or RSP_4345)

22. RXN1408
   ATP + L-Glutamate + tRNA(Gln) -> AMP + Diphosphate + L-Glutamyl-tRNA(Gln)  (cytosol)
   Genes: (RSP_4327 or RSP_4346) and ?

23. aspartyl/glutamyl-tRNA amidotransferase
   L-Glutamyl-tRNA(Gln) + L-Glutamine + ATP + H2O -> Glutaminyl-tRNA + L-Glutamate + Orthophosphate + ADP  (cytosol)
   Genes: (RSP_2270 and RSP_1986 and RSP_6043) or (RSP_1493 and RSP_1986 and RSP_6043) or (RSP_3369 and RSP_1986 and RSP_6043)

Genes: RSP_0797, RSP_1995, RSP_4312, RSP_4345, RSP_2270, RSP_1986, RSP_6043, RSP_1493, RSP_3369, RSP_0451, RSP_4325, RSP_4330, RSP_4339, RSP_4349, RSP_4354, RSP_0815, RSP_4316, RSP_4317, RSP_1856, RSP_1858, RSP_4296, RSP_4305, RSP_4344, RSP_0385, RSP_4318, RSP_4335, RSP_1795, RSP_4302, RSP_4306, RSP_4308, RSP_2722, RSP_4322, RSP_0425, RSP_4303, RSP_4307, RSP_4315, RSP_4351, RSP_4356, RSP_0875, RSP_1989, RSP_4309, RSP_4328, RSP_4337, RSP_0840, RSP_4301, RSP_4321, RSP_4332, RSP_4338, RSP_0568, RSP_4324, RSP_4348, RSP_4353, RSP_0584, RSP_0478, RSP_4329, RSP_2943, RSP_4297, RSP_4320, RSP_4334, RSP_0778, RSP_4311, RSP_4313, RSP_4331, RSP_3551, RSP_4336, RSP_1763, RSP_1761, RSP_4333, RSP_4041, RSP_1808, RSP_4298, RSP_4299, ?, RSP_4327, RSP_4346